Reactions recorded in ECMDB (Escherichia coli K-12 MG1655)

an oxidized electron acceptor + Water + a deoxyribonucleoside diphosphate <= a reduced electron acceptor + a ribonucleoside diphosphate; enzyme: ribonucleoside-dip-reducti-cplx
Coproporphyrinogen III + Oxygen + Hydrogen ion => Protoporphyrinogen IX + Carbon dioxide + Water; enzyme: cplx0-7808
Phosphoenolpyruvic acid + N-acetylmuramate => N-Acetylmuramic acid 6-phosphate + Pyruvic acid; enzyme: cplx0-7
Uridine 5''-diphospho-{beta}-4-deoxy-4-amino-L-arabinose + N10-Formyl-THF => Hydrogen ion + Uridine 5''-diphospho-{beta}-4-deoxy-4-formamido-L-arabinose + Tetrahydrofolic acid; enzyme: cplx0-7718
Phosphoenolpyruvic acid + Galactitol => Galactitol 1-phosphate + Pyruvic acid (PMID 21988831); enzyme: b2094 and b2093 and b2092 and b2415 and b2416
Phenylacetyl-CoA + Oxygen + NADPH + Hydrogen ion => 2-(1,2-epoxy-1,2-dihydrophenyl)acetyl-CoA + NADP + Water; enzyme: cplx0-1762
Selenite + Water + an oxidized electron acceptor <= selenate + a reduced electron acceptor; enzyme: cplx0-1601
NADPH + Hydrogen ion + an electron-transfer-related quinone => NADP + an electron-transfer-related quinol; enzyme: cplx0-253
Phenylhydantoin + Water <=> corresponding carbamoyl amino acid; enzyme: cplx0-255
an alkanesulfonate + Oxygen + FMNH => an aldehyde + Sulfite + Water + Flavin Mononucleotide + Hydrogen ion; enzyme: cplx0-225
Adenosine triphosphate + Water + Choline => ADP + Choline + Hydrogen ion + Phosphate (PMID 21988831); enzyme: b2128 and b2129 and b2130 and b2131
Adenosine triphosphate + Water + Betaine => ADP + Betaine + Hydrogen ion + Phosphate (PMID 21988831); enzyme: b2128 and b2129 and b2130 and b2131
2-Phospho-4-(cytidine 5'-diphospho)-2-C-methyl-D-erythritol => Cytidine monophosphate + 2-C-Methyl-D-erythritol-2,4-cyclodiphosphate; enzyme: cplx0-721
L-Cysteine + L-Cysteine-Desulfurases => L-Alanine + Persulfurated-L-cysteine-desulfurases; enzyme: cplx0-248
Hydrogen ion + R-Methylmalonyl-CoA => Propionyl-CoA + Carbon dioxide; enzyme: cplx0-254
a menaquinol + Nitrate + Hydrogen ion => a menaquinone + Nitrite + Water + Hydrogen ion; enzyme: nitratreductz-cplx
a menaquinol + Nitrate + Hydrogen ion => a menaquinone + Nitrite + Water + Hydrogen ion; enzyme: nitratreducta-cplx
Carnitine + gamma-Butyrobetainyl-CoA => L-Carnitinyl-CoA + gamma-Butyrobetaine; enzyme: carndehydra-cplx
a deoxyribonucleoside monophosphate + Water => a deoxynucleoside + Phosphate; enzyme: g7230-monomer
a deoxyribonucleoside monophosphate + Water => a deoxynucleoside + Phosphate; enzyme: cplx0-7625
Putrescine + L-Glutamate + Adenosine triphosphate => Hydrogen ion + gamma-Glutamyl-L-putrescine + ADP + Phosphate; enzyme: cplx0-7709
4-(Glutamylamino) butanoate + Water => gamma-Aminobutyric acid + L-Glutamate; enzyme: cplx0-3943
Acetaldehyde + NADP + Water => Acetic acid + NADPH + Hydrogen ion; enzyme: cplx0-3482
preQ1 + NADP <= 7-Cyano-7-carbaguanine + NADPH + Hydrogen ion; enzyme: cplx0-3501
GMP-Lysine + Water => Guanosine monophosphate + N-alpha-acetyl lysine methyl ester; enzyme: cplx0-7755
glutaredoxin + Phosphoadenosine phosphosulfate => glutaredoxin + 2 Hydrogen ion + Adenosine 3',5'-diphosphate + Sulfite (PMID 21988831); enzyme: b2762 and b0849
glutaredoxin + Phosphoadenosine phosphosulfate => glutaredoxin + 2 Hydrogen ion + Adenosine 3',5'-diphosphate + Sulfite (PMID 21988831); enzyme: b2762 and b1064
glutaredoxin + Phosphoadenosine phosphosulfate => glutaredoxin + 2 Hydrogen ion + Adenosine 3',5'-diphosphate + Sulfite (PMID 21988831); enzyme: b2762 and b1654
glutaredoxin + Phosphoadenosine phosphosulfate => glutaredoxin + 2 Hydrogen ion + Adenosine 3',5'-diphosphate + Sulfite (PMID 21988831); enzyme: b2762 and b3610
Hydrogen ion + D-glycero-β-D-manno-heptose 1-phosphate + Adenosine triphosphate => ADP-D-Glycero-D-manno-heptose + Pyrophosphate; enzyme: cplx0-3661
Water + Adenosine triphosphate + L-Methionine => Phosphate + ADP + L-Methionine + Hydrogen ion; enzyme: metniq-methionine-abc-cplx
Water + Adenosine triphosphate + D-Methionine => Phosphate + ADP + D-Methionine + Hydrogen ion; enzyme: metniq-methionine-abc-cplx
Water + p-Aminobenzoyl glutamate => p-Aminobenzoic acid + L-Glutamate; enzyme: cplx0-7844
Phosphoenolpyruvic acid + D-Fructose => Fructose 1-phosphate + Pyruvic acid (PMID 21988831); enzyme: b2167 and b2169 and b2415 and b2416
Maltotetraose + Phosphate <=> Maltotriose + Glucose 1-phosphate; enzyme: maldexphosphoryl-cplx
6-Phosphogluconic acid + Water => Gluconic acid + Phosphate; enzyme: eg11725-monomer
Hydrogen ion + Adenosine triphosphate + ADP => Diadenosine triphosphate + Pyrophosphate; enzyme: lysu-cplx
Adenosine triphosphate + Water + Heme => ADP + Hydrogen ion + Phosphate + Heme (PMID 21988831); enzyme: b2201 and b2200 and b2199 and b2198 and b2197
L-Ascorbate 6-phosphate + Water => 3-Dehydro-L-gulonate 6-phosphate; enzyme: cplx0-7848
Hydrogen carbonate + Hydrogen ion <=> Carbon dioxide + Water; enzyme: carbodehydrat-cplx
Hydrogen carbonate + Hydrogen ion <=> Carbon dioxide + Water; enzyme: cplx0-7521
a menaquinone + Hydrogen ion + Hydrogen (gas) => a menaquinol + Hydrogen ion; enzyme: formhydrogi-cplx
a menaquinone + Hydrogen ion + Hydrogen (gas) => a menaquinol + Hydrogen ion; enzyme: formhydrog2-cplx
Glycerol 3-phosphate + a ubiquinone <=> Dihydroxyacetone phosphate + a ubiquinol; enzyme: aerglyc3pdehydrog-cplx
an electron-transfer-related quinone + Glycerol 3-phosphate <=> an electron-transfer-related quinol + Dihydroxyacetone phosphate; enzyme: anglyc3pdehydrog-cplx
a menaquinol + Hydrogen ion + Trimethylamine N-Oxide => a menaquinone + Water + Trimethylamine; enzyme: tmaoreducti-cplx
a menaquinol + Hydrogen ion + Trimethylamine N-Oxide => a menaquinone + Water + Trimethylamine; enzyme: cplx-63
Oxygen + Hydrogen ion + a ubiquinol => a ubiquinone + Water + Hydrogen ion; enzyme: cyt-d-ubiox-cplx
Hydrogen ion + Thiamine pyrophosphate + ADP <=> adenosine thiamine triphosphate + Phosphate; enzyme: monomer0-2838
L-Fucose <=> beta-L-fucose; enzyme: cplx0-7645
beta-D-ribofuranose <=> beta-D-Ribopyranose; enzyme: cplx0-7646
alpha-N-acetylneuraminate <=> beta-N-acetylneuraminate; enzyme: cplx0-7658
Guanosine triphosphate => cyclic di-3',5'-guanylate + Pyrophosphate; enzyme: cplx0-7802
Guanosine triphosphate => cyclic di-3',5'-guanylate + Pyrophosphate; enzyme: g6532-monomer
Guanosine triphosphate => cyclic di-3',5'-guanylate + Pyrophosphate; enzyme: cplx0-7823
Guanosine triphosphate => cyclic di-3',5'-guanylate + Pyrophosphate; enzyme: g6980-monomer
L-2-Hydroxyglutaric acid + Oxygen => Oxoglutaric acid + Hydrogen peroxide; enzyme: eg12387-monomer
NADH + Hydrogen ion + a menaquinone => a menaquinol + NAD; enzyme: nadh-dhi-cplx
3,5-Tetradecadienoyl-CoA + Water => Hydrogen ion + 3,5-tetradecadienoate + Coenzyme A; enzyme: g6244-monomer
D-Ribose-5-phosphate + Uracil <=> Water + Pseudouridine 5'-phosphate; enzyme: eg12033-monomer